hydroquinone (part 2 of 5)
Homo sapiens, Comparative Toxicogenomics Database, MeSH C031927

- [TIMP2 protein co-treated with MMP14 protein] inhibits the reaction [hydroquinone results in increased expression of COL1A1 protein] (PMID 18055817)
- TIMP2 protein inhibits the reaction [hydroquinone results in increased expression of COL1A1 protein] (PMID 18055817)
- MMP14 protein inhibits the reaction [hydroquinone results in increased expression of COL4A1 protein] (PMID 18055817)
- [TIMP2 protein co-treated with MMP14 protein] inhibits the reaction [hydroquinone results in increased expression of COL4A1 protein] (PMID 18055817)
- TIMP2 protein inhibits the reaction [hydroquinone results in increased expression of COL4A1 protein] (PMID 18055817)
- 4-(4-fluorophenyl)-2-(4-hydroxyphenyl)-5-(4-pyridyl)imidazole inhibits the reaction [hydroquinone results in increased phosphorylation of CREB1 protein] (PMID 23288922)
- CREB1 protein affects the reaction [hydroquinone results in increased expression of PPP2CA protein] (PMID 23288922)
- CREB1 protein affects the reaction [hydroquinone results in increased expression of TNF protein] (PMID 23288922)
- hydroquinone promotes the reaction [CREB1 protein binds to PPP2CA promoter] (PMID 23288922)
- hydroquinone promotes the reaction [[CSF1R protein co-treated with Lipopolysaccharides] results in increased abundance of Nitric Oxide] (PMID 7884313)
- [CSF2 protein co-treated with hydroquinone] results in increased phosphorylation of and results in increased activity of MAPK1 protein (PMID 15129224)
- [CSF2 protein co-treated with hydroquinone] results in increased phosphorylation of and results in increased activity of MAPK3 protein (PMID 15129224)
- hydroquinone inhibits the reaction [CTNNB1 protein binds to LEF1 protein] (PMID 28886972)
- hydroquinone results in increased expression of and results in decreased phosphorylation of CTNNB1 protein (PMID 30567741)
- IGF1 protein inhibits the reaction [hydroquinone results in decreased expression of CTNNB1 protein] (PMID 28886972)
- Lithium Chloride inhibits the reaction [hydroquinone results in decreased expression of CTNNB1 protein] (PMID 28886972)
- PPP2CA protein affects the reaction [hydroquinone affects the localization of CTNNB1 protein] (PMID 30567741)
- PPP2CA protein affects the reaction [hydroquinone results in increased expression of and results in decreased phosphorylation of CTNNB1 protein] (PMID 30567741)
- PPP2R5A protein affects the reaction [hydroquinone affects the localization of CTNNB1 protein] (PMID 30567741)
- PPP2R5A protein affects the reaction [hydroquinone results in increased expression of and results in decreased phosphorylation of CTNNB1 protein] (PMID 30567741)
- [hydroquinone co-treated with TNF protein] results in increased secretion of CXCL8 protein (PMID 34200499)
- 2-methyl-2H-pyrazole-3-carboxylic acid (2-methyl-4-o-tolylazophenyl)amide inhibits the reaction [hydroquinone results in increased expression of CYCS protein] (PMID 35123993)
- 2-tert-butylhydroquinone inhibits the reaction [hydroquinone results in increased expression of CYCS protein] (PMID 35123993)
- Acetylcysteine inhibits the reaction [hydroquinone results in increased expression of CYCS protein] (PMID 35123993)
- 2-methyl-2H-pyrazole-3-carboxylic acid (2-methyl-4-o-tolylazophenyl)amide inhibits the reaction [hydroquinone results in increased expression of CYP1A1 protein] (PMID 35123993)
- Acetylcysteine inhibits the reaction [hydroquinone results in increased expression of CYP1A1 protein] (PMID 35123993)
- CYP1A1 protein affects the susceptibility to hydroquinone (PMID 8242868)
- CYP2B1 protein affects the susceptibility to hydroquinone (PMID 8242868)
- [CYP2D6 protein results in increased metabolism of bisphenol A] which results in increased chemical synthesis of hydroquinone (PMID 21402134)
- [CYP2E1 protein affects the metabolism of Benzene] which affects the chemical synthesis of hydroquinone (PMID 15051535)
- PPP2CA protein affects the reaction [hydroquinone results in increased expression of CYP2E1 protein] (PMID 30567741)
- PPP2R5A protein affects the reaction [hydroquinone results in increased expression of CYP2E1 mRNA] (PMID 30567741)
- PPP2R5A protein affects the reaction [hydroquinone results in increased expression of CYP2E1 protein] (PMID 30567741)
- [CYP3A4 protein results in increased metabolism of bisphenol A] which results in increased chemical synthesis of hydroquinone (PMID 21402134)
- [CYP3A5 protein results in increased metabolism of bisphenol A] which results in increased chemical synthesis of hydroquinone (PMID 21402134)
- 2-methyl-2H-pyrazole-3-carboxylic acid (2-methyl-4-o-tolylazophenyl)amide inhibits the reaction [hydroquinone results in increased expression of DDIT3 protein] (PMID 36646296)
- 4-phenylbutyric acid inhibits the reaction [hydroquinone results in increased expression of and affects the localization of DDIT3 protein] (PMID 24053669)
- 4-phenylbutyric acid inhibits the reaction [hydroquinone results in increased expression of DDIT3 protein] (PMID 36646296)
- hydroquinone results in increased expression of and affects the localization of DDIT3 protein (PMID 24053669)
- ursodoxicoltaurine inhibits the reaction [hydroquinone results in increased expression of and affects the localization of DDIT3 protein] (PMID 24053669)
- XBP1 protein alternative form inhibits the reaction [hydroquinone results in increased expression of DDIT3 protein] (PMID 24053669)
- Decitabine affects the reaction [hydroquinone affects the expression of DNMT3B mRNA] (PMID 31899212)
- trichostatin A affects the reaction [hydroquinone affects the expression of DNMT3B mRNA] (PMID 31899212)
- MIR7-2 promotes the reaction [hydroquinone results in increased expression of E2F1 protein] (PMID 37951342)
- E4F1 protein affects the susceptibility to hydroquinone (PMID 30506647)
- [E4F1 protein affects the susceptibility to hydroquinone] which results in decreased expression of H2AX protein modified form (PMID 30506647)
- [E4F1 protein affects the susceptibility to hydroquinone] which results in decreased expression of RB1 protein (PMID 30506647)
- [E4F1 protein affects the susceptibility to hydroquinone] which results in decreased expression of RB1 protein modified form (PMID 30506647)
- [hydroquinone co-treated with Hemin] affects the expression of EFNA1 mRNA (PMID 32198055)
- 2-methyl-2H-pyrazole-3-carboxylic acid (2-methyl-4-o-tolylazophenyl)amide inhibits the reaction [hydroquinone results in increased expression of EIF2AK3 protein] (PMID 36646296)
- 4-phenylbutyric acid inhibits the reaction [hydroquinone results in increased expression of EIF2AK3 protein] (PMID 36646296)
- XBP1 protein alternative form inhibits the reaction [hydroquinone results in increased phosphorylation of EIF2S1 protein] (PMID 24053669)
- ELAVL1 protein inhibits the reaction [hydroquinone results in decreased expression of SIRT3 mRNA] (PMID 35302183)
- ELAVL1 protein inhibits the reaction [hydroquinone results in decreased expression of SIRT3 protein] (PMID 35302183)
- ELAVL1 protein inhibits the reaction [hydroquinone results in increased degradation of SIRT3 mRNA] (PMID 35302183)
- NOX4 protein promotes the reaction [hydroquinone results in decreased expression of ELAVL1 mRNA] (PMID 35302183)
- NOX4 protein promotes the reaction [hydroquinone results in decreased expression of ELAVL1 protein] (PMID 35302183)
- SIDT2 protein promotes the reaction [hydroquinone results in decreased expression of ELAVL1 mRNA] (PMID 35302183)
- [[NOX4 protein results in decreased expression of ELAVL2 protein] which promotes the reaction SIDT2 protein] promotes the reaction [hydroquinone results in decreased degradation of SIRT3 protein] (PMID 35302183)
- 2-methyl-2H-pyrazole-3-carboxylic acid (2-methyl-4-o-tolylazophenyl)amide inhibits the reaction [hydroquinone results in increased expression of ERN1 protein] (PMID 36646296)
- 4-phenylbutyric acid inhibits the reaction [hydroquinone results in increased expression of ERN1 protein] (PMID 36646296)
- [PARP1 protein affects the susceptibility to hydroquinone] which affects the expression of FAS protein (PMID 28444915)
- 4-(4-fluorophenyl)-2-(4-hydroxyphenyl)-5-(4-pyridyl)imidazole inhibits the reaction [hydroquinone results in increased phosphorylation of FOS protein] (PMID 23791922)
- FOS protein affects the reaction [hydroquinone results in decreased expression of MIR122 mRNA] (PMID 23791922)
- hydroquinone promotes the reaction [FOS protein binds to MIR122 promoter] (PMID 23791922)
- Decitabine inhibits the reaction [hydroquinone inhibits the reaction [Hemin results in increased expression of GATA1 mRNA]] (PMID 23973255)
- hydroquinone inhibits the reaction [GATA1 protein binds to HBA1 gene] (PMID 37329354)
- hydroquinone inhibits the reaction [GATA1 protein binds to HBD gene] (PMID 37329354)
- hydroquinone inhibits the reaction [GATA1 protein binds to HBG1 gene] (PMID 37329354)
- hydroquinone inhibits the reaction [Hemin results in increased expression of GATA1 mRNA] (PMID 21414390, 23973255)
- hydroquinone affects the reaction [Hemin affects the expression of GATA2 mRNA] (PMID 37329354)
- hydroquinone inhibits the reaction [Hemin results in decreased expression of GATA2 protein] (PMID 37329354)
- hydroquinone promotes the reaction [GATA2 protein binds to HBB gene] (PMID 37329354)
- hydroquinone promotes the reaction [GATA2 protein binds to HBG2 gene] (PMID 37329354)
- hydroquinone promotes the reaction [GATA2 protein binds to HBM gene] (PMID 37329354)
- hydroquinone promotes the reaction [GATA2 protein binds to HBP1 gene] (PMID 37329354)
- hydroquinone promotes the reaction [Hemin results in decreased expression of GATA2 mRNA] (PMID 21414390)
- [hydroquinone affects the methylation of GCLC promoter] which results in decreased abundance of 5-Methylcytosine (PMID 23940045)
- [hydroquinone affects the methylation of GCLC promoter] which results in increased abundance of 5-hydroxymethylcytosine (PMID 23940045)
- Resveratrol promotes the reaction [hydroquinone results in increased expression of GCLC mRNA] (PMID 32334435)
- TET1 protein affects the reaction [hydroquinone results in increased expression of GCLC mRNA] (PMID 23940045)
- 2-methyl-2H-pyrazole-3-carboxylic acid (2-methyl-4-o-tolylazophenyl)amide inhibits the reaction [hydroquinone results in increased expression of GSDMD protein] (PMID 36646296)
- 4-phenylbutyric acid inhibits the reaction [hydroquinone results in increased expression of GSDMD protein] (PMID 36646296)
- Acetylcysteine inhibits the reaction [hydroquinone results in increased expression of GSDMD protein] (PMID 36646296)
- hydroquinone results in increased expression of and results in decreased phosphorylation of and results in increased activity of GSK3B protein (PMID 28886972)
- IGF1 protein inhibits the reaction [hydroquinone results in decreased phosphorylation of GSK3B protein] (PMID 28886972)
- Lithium Chloride inhibits the reaction [hydroquinone results in increased expression of GSK3B protein] (PMID 28886972)
- NFE2L2 mRNA affects the reaction [hydroquinone results in increased expression of GSS protein] (PMID 21059386)
- GSTM1 affects the susceptibility to hydroquinone (PMID 19778234)
- GSTM1 gene polymorphism affects the susceptibility to hydroquinone (PMID 15141365)
- GSTP1 affects the susceptibility to hydroquinone (PMID 19778234)
- GSTT1 affects the susceptibility to hydroquinone (PMID 19778234)
- 2-methyl-2H-pyrazole-3-carboxylic acid (2-methyl-4-o-tolylazophenyl)amide inhibits the reaction [hydroquinone results in increased expression of H2AX protein] (PMID 35123993)
- 2-tert-butylhydroquinone inhibits the reaction [hydroquinone results in increased expression of H2AX protein] (PMID 35123993)
- [ABT-737 co-treated with hydroquinone] results in increased expression of H2AX protein (PMID 28843007)
- Acetylcysteine inhibits the reaction [hydroquinone results in increased expression of H2AX protein] (PMID 35123993)
- NFE2L2 protein inhibits the reaction [hydroquinone results in increased phosphorylation of H2AX protein] (PMID 39029599)
- PARP1 protein affects the reaction [hydroquinone results in increased expression of H2AX protein] (PMID 26822515)
- POLH protein affects the reaction [hydroquinone results in increased expression of H2AX protein] (PMID 22981619)
- [SIRT1 protein affects the susceptibility to hydroquinone] which affects the expression of H2AX protein (PMID 27515134)
- WRN gene mutant form promotes the reaction [hydroquinone results in increased expression of H2AX protein alternative form] (PMID 21267443)
- WRN protein affects the reaction [hydroquinone results in increased expression of H2AX protein] (PMID 17875398)
- Decitabine inhibits the reaction [hydroquinone inhibits the reaction [Hemin results in increased expression of HBB mRNA]] (PMID 23973255)
- hydroquinone inhibits the reaction [Hemin results in increased expression of HBB mRNA] (PMID 21414390, 23973255)
- trichostatin A inhibits the reaction [hydroquinone results in increased expression of HDAC1 mRNA] (PMID 27220438)
- trichostatin A inhibits the reaction [hydroquinone results in increased expression of HDAC2 mRNA] (PMID 27220438)
- Decitabine inhibits the reaction [hydroquinone inhibits the reaction [Hemin results in increased expression of HMBS mRNA]] (PMID 23973255)
- hydroquinone inhibits the reaction [Hemin results in increased expression of HMBS mRNA] (PMID 21414390, 23973255)
- 2-methyl-2H-pyrazole-3-carboxylic acid (2-methyl-4-o-tolylazophenyl)amide inhibits the reaction [hydroquinone results in increased expression of HMOX1 protein] (PMID 36646296)
- ferric chloride promotes the reaction [hydroquinone results in increased expression of HMOX1 protein] (PMID 28645578)
- NFE2L2 mRNA affects the reaction [hydroquinone results in increased expression of HMOX1 protein] (PMID 21059386)
- [Resveratrol co-treated with hydroquinone] results in increased expression of HMOX1 protein (PMID 32334435)
- Resveratrol promotes the reaction [hydroquinone results in increased expression of HMOX1 mRNA] (PMID 32334435)
- risuteganib promotes the reaction [hydroquinone results in increased expression of HMOX1 mRNA] (PMID 32818234)
- risuteganib promotes the reaction [hydroquinone results in increased expression of HMOX1 protein] (PMID 32818234)
- S-allylcysteine inhibits the reaction [hydroquinone results in increased expression of HMOX1 protein] (PMID 32141582)
- Decitabine affects the reaction [hydroquinone affects the expression of HOTAIRM1 mRNA] (PMID 31899212)
- Decitabine affects the reaction [hydroquinone affects the methylation of HOTAIRM1 promoter] (PMID 31899212)
- trichostatin A affects the reaction [hydroquinone affects the expression of HOTAIRM1 mRNA] (PMID 31899212)
- trichostatin A affects the reaction [hydroquinone affects the methylation of HOTAIRM1 promoter] (PMID 31899212)
- 3-aminobenzamide inhibits the reaction [hydroquinone results in increased expression of HRAS protein] (PMID 26047893)
- Doxorubicin inhibits the reaction [hydroquinone results in decreased expression of HRAS protein] (PMID 26047893)
- hydroquinone promotes the reaction [PARP1 protein binds to and results in increased ADP-ribosylation of and results in increased expression of HRAS protein] (PMID 26047893)
- PARP1 protein promotes the reaction [hydroquinone results in increased expression of HRAS protein] (PMID 26047893)
- 2-methyl-2H-pyrazole-3-carboxylic acid (2-methyl-4-o-tolylazophenyl)amide inhibits the reaction [hydroquinone results in increased expression of HSPA5 protein] (PMID 36646296)
- 4-phenylbutyric acid inhibits the reaction [hydroquinone results in increased expression of HSPA5 protein] (PMID 36646296, 37148176)
- Acetylcysteine inhibits the reaction [hydroquinone results in increased expression of HSPA5 protein] (PMID 37148176)
- hydroquinone inhibits the reaction [[Tetradecanoylphorbol Acetate co-treated with Ionomycin] results in increased expression of IL10 protein] (PMID 17572062)
- 2-methyl-2H-pyrazole-3-carboxylic acid (2-methyl-4-o-tolylazophenyl)amide inhibits the reaction [hydroquinone results in increased secretion of IL18 protein] (PMID 36646296)
- 4-phenylbutyric acid inhibits the reaction [hydroquinone results in increased secretion of IL18 protein] (PMID 36646296)
- Acetylcysteine inhibits the reaction [hydroquinone results in increased secretion of IL18 protein] (PMID 36646296)
- Acetylcysteine inhibits the reaction [hydroquinone results in increased expression of IL1A protein] (PMID 28836394)
- Acetylcysteine promotes the reaction [PIK3R1 protein modified form inhibits the reaction [hydroquinone results in increased expression of IL1A protein]] (PMID 28836394)
- PIK3R1 protein modified form inhibits the reaction [hydroquinone results in increased expression of IL1A protein] (PMID 28836394)
- 2-methyl-2H-pyrazole-3-carboxylic acid (2-methyl-4-o-tolylazophenyl)amide inhibits the reaction [hydroquinone results in increased expression of and results in increased secretion of IL1B protein] (PMID 36646296)
- 4-phenylbutyric acid inhibits the reaction [hydroquinone results in increased expression of and results in increased secretion of IL1B protein] (PMID 36646296)
- Acetylcysteine inhibits the reaction [hydroquinone results in increased expression of and results in increased secretion of IL1B protein] (PMID 36646296)
- hydroquinone results in increased expression of and results in increased secretion of IL1B protein (PMID 36646296)
- hydroquinone inhibits the reaction [Tetradecanoylphorbol Acetate results in increased expression of IL2 protein] (PMID 9571986)
- [hydroquinone co-treated with TNF protein] results in increased secretion of IL6 protein (PMID 34200499)
- 4-(4-fluorophenyl)-2-(4-hydroxyphenyl)-5-(4-pyridyl)imidazole inhibits the reaction [hydroquinone results in increased phosphorylation of JUN protein] (PMID 23288922)
- hydroquinone promotes the reaction [JUN protein binds to MIR122 promoter] (PMID 23791922)
- hydroquinone promotes the reaction [JUN protein binds to PPP2CA promoter] (PMID 23288922)
- JUN protein affects the reaction [hydroquinone results in decreased expression of MIR122 mRNA] (PMID 23791922)
- JUN protein affects the reaction [hydroquinone results in increased expression of PPP2CA protein] (PMID 23288922)
- JUN protein affects the reaction [hydroquinone results in increased expression of TNF protein] (PMID 23288922)
- pyrazolanthrone inhibits the reaction [hydroquinone results in increased phosphorylation of JUN protein] (PMID 23791922)
- [PARP1 protein affects the susceptibility to hydroquinone] which affects the expression of KRAS protein (PMID 28444915)
- MMP14 protein inhibits the reaction [hydroquinone results in increased expression of LAMA4 protein] (PMID 18055817)
- [TIMP2 protein co-treated with MMP14 protein] inhibits the reaction [hydroquinone results in increased expression of LAMA4 protein] (PMID 18055817)
- TIMP2 protein inhibits the reaction [hydroquinone results in increased expression of LAMA4 protein] (PMID 18055817)
- [hydroquinone results in increased methylation of LINC00173 promoter] which results in decreased expression of LINC00173 mRNA (PMID 35135009, 35135009)
- [hydroquinone co-treated with Hemin] affects the expression of MAGI1 mRNA (PMID 32198055)
- [hydroquinone co-treated with Hemin] affects the expression of MAGI1 protein (PMID 32198055)
- MAGI1 protein affects the reaction [[hydroquinone co-treated with Hemin] affects the expression of RAP1A mRNA] (PMID 32198055)
- MAGI1 protein affects the reaction [[hydroquinone co-treated with Hemin] affects the expression of RAP1A protein] (PMID 32198055)
- MAGI1 protein affects the reaction [[hydroquinone co-treated with Hemin] affects the expression of RAPGEF2 mRNA] (PMID 32198055)
- MAGI1 protein affects the reaction [[hydroquinone co-treated with Hemin] affects the expression of RAPGEF2 protein] (PMID 32198055)
- MAGI1 protein affects the reaction [[hydroquinone co-treated with Hemin] affects the expression of RASSF5 mRNA] (PMID 32198055)
- MAGI1 protein affects the reaction [[hydroquinone co-treated with Hemin] affects the expression of RASSF5 protein] (PMID 32198055)
- Chloroquine inhibits the reaction [hydroquinone results in increased degradation of MAP1LC3A protein] (PMID 35302183)
- hydroquinone affects the localization of and results in increased degradation of MAP1LC3A protein (PMID 35302183)
- 4,6-dimorpholino-N-(4-nitrophenyl)-1,3,5-triazin-2-amine inhibits the reaction [hydroquinone results in increased lipidation of MAP1LC3B protein] (PMID 37148176)
- 4-phenylbutyric acid inhibits the reaction [hydroquinone results in increased lipidation of MAP1LC3B protein] (PMID 37148176)
- Acetylcysteine inhibits the reaction [hydroquinone results in increased lipidation of MAP1LC3B protein] (PMID 37148176)
- Chloroquine promotes the reaction [hydroquinone results in increased lipidation of MAP1LC3B protein] (PMID 37148176)
- Sirolimus promotes the reaction [hydroquinone results in increased lipidation of MAP1LC3B protein] (PMID 37148176)
- MAP2K1 protein inhibits the reaction [hydroquinone results in decreased phosphorylation of MAPK1 protein] (PMID 23288922)
- MAP2K1 protein inhibits the reaction [hydroquinone results in decreased phosphorylation of MAPK3 protein] (PMID 23288922)
- MAP2K1 protein inhibits the reaction [hydroquinone results in increased expression of PPP2CA protein] (PMID 23288922)
- 2-(2-amino-3-methoxyphenyl)-4H-1-benzopyran-4-one inhibits the reaction [hydroquinone results in increased phosphorylation of and results in increased activity of MAPK1 protein] (PMID 15129224)
- 4-(4-fluorophenyl)-2-(4-hydroxyphenyl)-5-(4-pyridyl)imidazole inhibits the reaction [hydroquinone results in decreased phosphorylation of MAPK1 protein] (PMID 23288922)
- hydroquinone results in increased phosphorylation of and results in increased activity of MAPK1 protein (PMID 15129224)
- [venetoclax co-treated with WEHI-539 co-treated with hydroquinone] results in decreased phosphorylation of MAPK1 protein (PMID 35561756)
- Chloroquine inhibits the reaction [hydroquinone results in increased phosphorylation of MAPK14 protein] (PMID 35302183)
- 2-(2-amino-3-methoxyphenyl)-4H-1-benzopyran-4-one inhibits the reaction [hydroquinone results in increased phosphorylation of and results in increased activity of MAPK3 protein] (PMID 15129224)
- 4-(4-fluorophenyl)-2-(4-hydroxyphenyl)-5-(4-pyridyl)imidazole inhibits the reaction [hydroquinone results in decreased phosphorylation of MAPK3 protein] (PMID 23288922)
- hydroquinone results in increased phosphorylation of and results in increased activity of MAPK3 protein (PMID 15129224)
- [venetoclax co-treated with WEHI-539 co-treated with hydroquinone] results in decreased phosphorylation of MAPK3 protein (PMID 35561756)
- hydroquinone results in decreased expression of and results in increased phosphorylation of MAPK8 protein (PMID 37148176)
- PARP1 protein affects the reaction [hydroquinone results in increased expression of MBD2 protein] (PMID 30448557)
- 4-(4-fluorophenyl)-2-(4-hydroxyphenyl)-5-(4-pyridyl)imidazole inhibits the reaction [[WEHI-539 co-treated with venetoclax co-treated with hydroquinone] results in decreased expression of MCL1 protein] (PMID 35561756)
- [hydroquinone co-treated with WEHI-539] results in decreased expression of MCL1 protein (PMID 35561756)
- PMAIP1 protein affects the reaction [[WEHI-539 co-treated with venetoclax co-treated with hydroquinone] results in decreased expression of MCL1 protein] (PMID 35561756)
- SP1 protein affects the reaction [[WEHI-539 co-treated with venetoclax co-treated with hydroquinone] results in decreased expression of MCL1 protein] (PMID 35561756)
- [WEHI-539 co-treated with venetoclax co-treated with hydroquinone] results in decreased expression of MCL1 protein (PMID 35561756)
- MIR122 mRNA affects the reaction [hydroquinone results in decreased expression of and results in increased secretion of TNF protein] (PMID 23791922)
- hydroquinone promotes the reaction [Tetradecanoylphorbol Acetate results in increased expression of MIR146A mRNA] (PMID 30090394)
- MIR146A mRNA affects the reaction [hydroquinone promotes the reaction [Tetradecanoylphorbol Acetate results in decreased expression of TRAF6 protein]] (PMID 30090394)
- Doxorubicin promotes the reaction [hydroquinone results in increased expression of MIR155 mRNA] (PMID 30448557)
- PARP1 protein affects the reaction [hydroquinone results in increased expression of MIR155 mRNA] (PMID 30448557)
- trichostatin A promotes the reaction [hydroquinone results in increased expression of MIR155 mRNA] (PMID 30448557)
- [hydroquinone results in decreased expression of MIR25] which results in increased expression of NOX4 protein (PMID 35302183)
- SIDT2 protein promotes the reaction [hydroquinone results in decreased expression of MIR25] (PMID 35302183)
- hydroquinone affects the reaction [Hemin results in increased expression of MIR451A mRNA] (PMID 28733890)
- hydroquinone affects the reaction [[Hemin co-treated with MIR486-1 mRNA] affects the expression of RASSF5 mRNA] (PMID 32198055)
- hydroquinone inhibits the reaction [Hemin results in increased expression of MIR486-1 mRNA] (PMID 32198055)
- MIR486-1 mRNA affects the reaction [[hydroquinone co-treated with Hemin] affects the expression of RAP1A mRNA] (PMID 32198055)
- MIR486-1 mRNA affects the reaction [[hydroquinone co-treated with Hemin] affects the expression of RAP1A protein] (PMID 32198055)
- MIR486-1 mRNA affects the reaction [[hydroquinone co-treated with Hemin] affects the expression of RAPGEF2 mRNA] (PMID 32198055)
- MIR486-1 mRNA affects the reaction [[hydroquinone co-treated with Hemin] affects the expression of RAPGEF2 protein] (PMID 32198055)
